Inositol polyphosphate 1-phosphatase (gene INPP1, UniProt P21327, BMDBP00461)

Organism: Bos taurus
Type: enzyme
EC: 3.1.3.57
General function: Inorganic ion transport and metabolism

Reactions
1D-Myo-inositol 1,3,4,6-tetrakisphosphate + Water => 1D-Myo-inositol 3,4-bisphosphate + Pyrophosphate
Inositol 1,3,4-trisphosphate + Water => 1D-Myo-inositol 3,4-bisphosphate + Hydrogen phosphate

Associated metabolites
Magnesium; 1D-Myo-inositol 1,4-bisphosphate; D-Myo-inositol 4-phosphate; Lithium

Pathways
Phosphatidylinositol signaling pathway; Signal transduction